beta-D-ManNAc-(1->2)-alpha-L-Rha-(1->2)-alpha-L-Rha-(1->2)-alpha-D-Gal-(1->3)-alpha-D-GlcNAc-PP-Und (cpd47218) in ModelSEED biochemistry

formula C89H146N2O30P2, charge -2, mass 1786.075; SMILES CC(=O)N[C@@H]1[C@H](O[C@H]2[C@H](O[C@H]3[C@H](O[C@H]4[C@@H](O[C@H]5[C@H](O)[C@@H](CO)O[C@H](OP(=O)([O-])OP(=O)([O-])OC/C=C(/C)CC/C=C(/C)CC/C=C(/C)CC/C=C(/C)CC/C=C(/C)CC/C=C(/C)CC/C=C(/C)CC/C=C(/C)CC/C=C(\C)CC/C=C(\C)CCC=C(C)C)[C@@H]5NC(C)=O)O[C@H](CO)[C@H](O)[C@@H]4O)O[C@@H](C)[C@H](O)[C@H]3O)O[C@@H](C)[C@H](O)[C@H]2O)O[C@H](CO)[C@@H](O)[C@@H]1O; InChIKey VWEBSNYGOOSWQO-GHDNPYNUSA-L

Synonyms: N-acetyl-beta-D-mannosaminyl-(1->2)-alpha-L-rhamnopyranosyl-(1->2)-alpha-L-rhamnopyranosyl-(1->2)-alpha-D-galactopyranosyl-(1->3)-N-acetyl-alpha-D-glucosaminyl-diphospho-ditrans,octacis-undecaprenol

MetaCyc CPD-23790

Formed in:
- UDP-N-acetyl-D-mannosamine + alpha-L-Rha-(1->2)-alpha-L-Rha-(1->2)-alpha-D-Gal-(1->3)-alpha-D-GlcNAc-PP-Und <=> UDP + H+ + beta-D-ManNAc-(1->2)-alpha-L-Rha-(1->2)-alpha-L-Rha-(1->2)-alpha-D-Gal-(1->3)-alpha-D-GlcNAc-PP-Und (rxn59087)
- H+ [outside] + beta-D-ManNAc-(1->2)-alpha-L-Rha-(1->2)-alpha-L-Rha-(1->2)-alpha-D-Gal-(1->3)-alpha-D-GlcNAc-PP-Und [inside] <=> H+ [inside] + beta-D-ManNAc-(1->2)-alpha-L-Rha-(1->2)-alpha-L-Rha-(1->2)-alpha-D-Gal-(1->3)-alpha-D-GlcNAc-PP-Und [outside] (rxn59345)
Consumed in:
- 2 beta-D-ManNAc-(1->2)-alpha-L-Rha-(1->2)-alpha-L-Rha-(1->2)-alpha-D-Gal-(1->3)-alpha-D-GlcNAc-PP-Und <=> H+ + Bactoprenyl diphosphate + Escherichia coli serotype O:1B O antigen/Salmonella enterica serotype O:42 O antigen (rxn59985)